Relations of Homo sapiens STK24 in PhosphoSitePlus, through Pathway Commons

STK24 controls phosphorylation of ELF2 [PMID 19276368, 21712546, 21983960, 23186163, 23312004, 23749302 and 3 more]; PPP1R14C [PMID 12804574, 18212344, 23312004, 24719451, 25531779, 35090098]; PRKAA1 [PMID 12391032, 12944390, 14511394, 14532170, 14614828, 14985505 and 110 more]; PRKAA2 [PMID 12391032, 12413941, 15312046, 15371448, 15465812, 15967841 and 131 more]; RAB8A [PMID 23312004, 27251275, 30709905, 31292254, 32017888, 32227113 and 5 more]; SIK1 [PMID 14976552, 35413286, 36806887]; SIK2 [PMID 14976552, 23322770, 24841198, 27478041, 35413286]; SIK3 [PMID 14976552, 19369195, 22588126, 22617229, 23186163, 25850435 and 4 more]; STK38L [PMID 15037617, 16314523, 16488889, 22322096, 23897809, 27251275]; TAOK1 [PMID 23312004, 25456499, 36595571].
STK24 has its phosphorylation controlled by PRKACA [PMID 10644707].